MNXR113878: kanosamine-6-phosphate phosphohydrolase

Reaction: kanosamine + H(+) + phosphate = Kanosamine 6-phosphate + H2O
Mass and charge balanced.
Compounds:
- kanosamine (MNXM1370350; chebi:72732), C6H14NO5, charge 1, SMILES [NH3+][C@H]1[C@H](O)[C@@H](CO)OC(O)[C@@H]1O
- H(+) (MNXM1; mnx:PROTON), H, charge 1, SMILES [H+]
- phosphate (MNXM9; chebi:43474), HO4P, charge -2, SMILES [H]OP(=O)([O-])[O-]
- Kanosamine 6-phosphate (MNXM5802; sabiorkM:14247), C6H14NO8P, charge 0, SMILES N[C@@H]1[C@@H](O)[C@H](O)O[C@H](COP(=O)(O)O)[C@H]1O
- H2O (WATER; mnx:WATER), H2O, charge 0, SMILES [H]O[H]
EC numbers: 3.1.3.92 (kanosamine-6-phosphate phosphatase)

The same reaction in each source database:
- KEGG R10547 (kanosamine-6-phosphate phosphohydrolase): Kanosamine 6-phosphate + H2O <=> Kanosamine + Orthophosphate
- MetaCyc RXN8J2-138: D-kanosamine 6-phosphate + H2O => kanosamine + phosphate
- Rhea 37555: D-kanosamine 6-phosphate + H2O = kanosamine + phosphate
- ModelSEED rxn40318 (kanosamine-6-phosphate phosphohydrolase): H2O + Kanosamine 6-phosphate = Phosphate + Kanosamine
